A KEGG ortholog group

## Pathways
- Endocytosis (map04144)

## Functional classification
- KEGG Orthology (KO) > Brite Hierarchies > Protein families: genetic information processing > Membrane trafficking
- KEGG Orthology (KO) > Brite Hierarchies > Protein families: signaling and cellular processes > Domain-containing proteins not elsewhere classified
- Membrane trafficking > Endocytosis > Macropinocytosis > Sorting nexins
- Domain-containing proteins not elsewhere classified > Phox homology (PX) domain-containing proteins > Sorting nexins

This ortholog is sorting nexin-1/2.
KEGG ortholog K17917
Symbol: SNX1_2, VPS5

## Genes in model organisms
- Homo sapiens (human): SNX1, SNX2
- Mus musculus (house mouse): Snx1, Snx2
- Drosophila melanogaster (fruit fly): Snx1
- Caenorhabditis elegans (nematode): snx-1
- Saccharomyces cerevisiae (budding yeast): VPS5
- Arabidopsis thaliana (thale cress): SNX1
- Rattus norvegicus (rat): 102549158, Snx2, Snx1
- Danio rerio (zebrafish): snx1a, snx2, snx1b
- Schizosaccharomyces pombe (fission yeast): vps5
- Oryza sativa japonica (Japanese rice): 4324745

## Cross-references
- COG: COG5391

## References
- Rojas R et al. Interchangeable but essential functions of SNX1 and SNX2 in the association of retromer with endosomes and the trafficking of mannose 6-phosphate receptors. Mol Cell Biol 27:1112-24 (2007) PMID:17101778
